Glutathione metabolism in an organism that the file does not name
Subsystem of OptFlux repository model iFF708, a genome-scale metabolic model of an organism that the file does not name. It holds 7 reactions.

reaction | equation | compartment | EC | gene rule | PMID
GSH1: Glutamate--cysteine ligase | L-glutamate + ATP + L-cysteine -> gamma-L-glutamyl-L-cysteine + ADP + phosphate | cytosol | - | - | -
GSH2: Glutathione synthetase | gamma-L-glutamyl-L-cysteine + ATP + glycine -> ADP + phosphate + glutathione | cytosol | - | - | -
ECM38: Gamma-glutamyltransferase | L-alanine + glutathione -> L-cysteinylglycine + R-S-alanylglycine | cytosol | - | - | -
GPX1: Glutathione peroxidase 1 | hydrogen peroxide + 2 glutathione <-> oxidized glutathione | cytosol | - | - | -
GLR1: Glutathione reductase | NADPH + oxidized glutathione -> glutathione + NADP(+) | cytosol | - | - | -
GPX2: Glutathione peroxidase 2 | hydrogen peroxide + 2 glutathione <-> oxidized glutathione | cytosol | - | - | -
HYR1: Peroxiredoxin HYR1 | hydrogen peroxide + 2 glutathione <-> oxidized glutathione | cytosol | - | - | -